# SLC37A1
Organism: Homo sapiens
Protein name: Glucose-6-phosphate exchanger SLC37A1

Ligands in cell-cell communication lists:
SHBG (Sex hormone-binding globulin): listed by Baccin 2019 (via LIANA), CellTalkDB, Cellinker (via LIANA), EMBRACE (via LIANA), LIANA consensus, LRdb, NicheNet v2, OmniPath ligrecextra, Ramilowski 2015, iTALK; literature supported; PMID 15862967